# beta-1,3-galactosyltransferase 1/2/3/4/5/7/8
KEGG ortholog K20855
Symbol: B3GALT1S
EC: 2.4.1.-

Functional classification:
* KEGG Orthology (KO) > Brite Hierarchies > Protein families: metabolism > Glycosyltransferases
* Glycosyltransferases > Polysaccharide > Structural polysaccharide

Genes in model organisms:
* Arabidopsis thaliana (thale cress): AT1G05170, AT1G11730, DD46, AT1G33430, AT1G77810, AT2G32430, AT4G26940
* Oryza sativa japonica (Japanese rice): 4328403, 4329712, 4333312, 4338859, 4341851, 4347234

Cross-references:
* GO: 0048531
* CAZy: GT31

References:
* Qu Y et al. Identification of a novel group of putative Arabidopsis thaliana beta-(1,3)-galactosyltransferases. Plant Mol Biol 68:43-59 (2008) PMID:18548197
